Caption: Schematic representation of metabolic pathways involved in the biosynthesis and degradation of the endogenous sphingolipid ceramide. The cellular ceramide (Cer) accumulation induced through the activation of de novo synthesis and sphingomyelin pathways as well as the catabolic pathway involved in ceramide degradation are shown. Moreover, the blockade of the ceramide degradation by using the specific inhibitors of the enzymes that catalyze the transformation of proapoptotic ceramide into its diverse metabolites, including ceramidase, sphingosine kinase, and GCS inhibitors, and whose inhibitory agents can induce the ceramide accumulation-induced apoptotic death in cancer cells are also indicated. D-e-MAPP, D-erythro-2-(N-myristoylamino)-1-phenyl-1-propanol; DMS, N,N-dimethylsphingosine; GCS, glucosylceramide synthase; OE, N-oleoylethanolamine; PDMP, D,L-threo-1-phenyl-2-decanoylamino-3-morpholino-1-propanol; PPMP, 1-phenyl-2-palmitoylamino-3-morpholino-1-propanol.
Paper: Recent Advances on the Molecular Mechanisms Involved in the Drug Resistance of Cancer Cells and Novel Targeting Therapies. M Mimeault, et al. Clin Pharmacol Ther. ;83(5):673-691. PMC2839198, F3
Pathway figure: Schematic representation of metabolic pathways involved in the biosynthesis and degradation of the endogenous sphingolipid ceramide
